RBM4B: innate immunity interactions
Curated in InnateDB. Organism: Homo sapiens.

- SUZ12 interacts with RBM4B (physical association). anti bait coimmunoprecipitation, epithelial cell, prostate gland, PMID 24457600; affinity chromatography technology, PMID 24457600